Protein: Cdk6 (cyclin dependent kinase 6)
Species: Mus musculus
Database: PhosphoSitePlus regulatory sites
Protein type: Cell cycle regulation; EC 2.7.11.22; KINASE; Kinase, protein; Protein kinase, CMGC; Protein kinase, Ser/Thr (non-receptor)
UniProt: Q64261

Modified sites with a known effect (1):
- D224 phosphorylation: PLFRGSSdVDQLGKI | domain Pkinase | function: intracellular localization | PMID 19667758
